Relations of Homo sapiens PIGH in Recon X, through Pathway Commons
Pathway Commons derived these pairs by rule from the database's reactions. Any PMIDs belong to those reactions, and may not test the pair.

PIGH catalyses a step that follows the step catalysed by CDIPT [PMID 2425833, 7680492, 8110188, 8193350, 8407896, 8806613 and 11 more]; GALE [PMID 7680492, 8193350, 8407896, 8806613, 9325057, 9463366 and 5 more]; PLD2 [PMID 3135804, 7680492, 8193350, 8407896, 8806613, 9325057 and 6 more]; SLC35D2 [PMID 7680492, 8193350, 8407896, 8806613, 9325057, 9463366 and 7 more]; UAP1 [PMID 7680492, 8025165, 8193350, 8407896, 8806613, 8900170 and 11 more]; UAP1L1 [PMID 7680492, 8193350, 8407896, 8806613, 9325057, 9463366 and 6 more].
PIGH catalyses a step that precedes the step catalysed by CMPK1 [PMID 7680492, 8193350, 8407896, 8806613, 9325057, 9463366 and 7 more]; NME1 [PMID 7680492, 8193350, 8407896, 8806613, 9325057, 9463366 and 6 more]; NME2 [PMID 7680492, 8193350, 8407896, 8806613, 9325057, 9463366 and 6 more]; NME3 [PMID 7680492, 8193350, 8407896, 8806613, 9325057, 9463366 and 5 more]; NME6 [PMID 7680492, 8193350, 8407896, 8806613, 9325057, 9463366 and 5 more]; PIGL [PMID 7680492, 8193350, 8407896, 8806613, 8900170, 9325057 and 11 more]; RRM1 [PMID 7680492, 8193350, 8407896, 8806613, 9325057, 9463366 and 7 more]; RRM2 [PMID 7680492, 8193350, 8407896, 8806613, 9325057, 9463366 and 7 more]; SI [PMID 7680492, 8193350, 8407896, 8806613, 9325057, 9463366 and 6 more].
PIGH controls consumption of 1-phosphatidyl-1D-myo-inositol(1-) [PMID 7680492, 8193350, 8407896, 8806613, 8900170, 9325057 and 8 more]; UDP-N-acetyl-alpha-D-glucosamine(2-) [PMID 7680492, 8193350, 8407896, 8806613, 8900170, 9325057 and 8 more].
PIGH controls production of 6-(N-acetyl-alpha-D-glucosaminyl)-1-phosphatidyl-1D-myo-inositol(1-) [PMID 7680492, 8193350, 8407896, 8806613, 8900170, 9325057 and 8 more]; UDP(3-) [PMID 7680492, 8193350, 8407896, 8806613, 8900170, 9325057 and 8 more].
PIGH is in a complex with DPM2 [PMID 10944123, 14681455, 16162815, 32156170]; PIGA [PMID 9463366, 10944123, 14681455, 16162815, 32156170]; PIGC [PMID 9463366, 10944123, 14681455, 16162815, 32156170]; PIGP [PMID 10944123, 14681455, 16162815, 32156170]; PIGQ [PMID 9463366, 10944123, 14681455, 16162815, 32156170].